EC 4.1.1.23: orotidine-5'-phosphate decarboxylase (part 1 of 2)

Reaction catalysed:
- orotidine 5'-phosphate + H(+) = UMP + CO2
Other names: OMPdcase; OMP decarboxylase; orotidine-5'-phosphate carboxy-lyase; orotidylic decarboxylase; UMP synthase; uridine 5'-monophosphate synthase
Comments:
- The enzyme from higher eukaryotes is identical with EC 2.4.2.10.
Class: Lyases (EC 4.-.-.-) > Carbon-carbon lyases (EC 4.1.-.-) > Carboxy-lyases (EC 4.1.1.-)
Rhea reactions: orotidine 5'-phosphate + H(+) = UMP + CO2 (RHEA:11596)
Cofactors recorded on its proteins: Mg(2+) (1)
Pathways recorded on its proteins:
- Pyrimidine metabolism; UMP biosynthesis via de novo pathway; UMP from orotate (593)

Swiss-Prot proteins (580 in 578 organisms):
- Acinetobacter baumannii (strain AB0057): pyrF (B7I534)
- Acinetobacter baumannii (strain AB307-0294): pyrF (B7H3K6)
- Acinetobacter baumannii (strain ACICU): pyrF (B2HZE8)
- Acinetobacter baumannii (strain ATCC 17978 / DSM 105126 / CIP 53.77 / LMG 1025 / NCDC KC755 / 5377): pyrF (A3M508)
- Acinetobacter baumannii (strain AYE): pyrF (B0VD17)
- Acinetobacter baumannii (strain SDF): pyrF (B0VN04)
- Acinetobacter baylyi (strain ATCC 33305 / BD413 / ADP1): pyrF (Q6F9Z3)
- Actinobacillus pleuropneumoniae serotype 3 (strain JL03): pyrF (B0BP16)
- Actinobacillus pleuropneumoniae serotype 5b (strain L20): pyrF (A3N0A0)
- Actinobacillus pleuropneumoniae serotype 7 (strain AP76): pyrF (B3GXH2)
- Actinobacillus succinogenes (strain ATCC 55618 / DSM 22257 / CCUG 43843 / 130Z): pyrF (A6VPK5)
- Aeropyrum pernix (strain ATCC 700893 / DSM 11879 / JCM 9820 / NBRC 100138 / K1): pyrF (Q9Y9D9)
- Afipia carboxidovorans (strain ATCC 49405 / DSM 1227 / KCTC 32145 / OM5) (Oligotropha carboxidovorans): pyrF (B6JCI7)
- Agrobacterium fabrum (strain C58 / ATCC 33970) (Agrobacterium tumefaciens (strain C58)): pyrF (P58638)
- Albidiferax ferrireducens (strain ATCC BAA-621 / DSM 15236 / T118) (Rhodoferax ferrireducens): pyrF (Q21RX7)
- Alcanivorax borkumensis (strain ATCC 700651 / DSM 11573 / NCIMB 13689 / SK2): pyrF (Q0VNQ9)
- Aliivibrio fischeri (strain ATCC 700601 / ES114) (Vibrio fischeri): pyrF (Q5E3Z6)
- Aliivibrio fischeri (strain MJ11) (Vibrio fischeri): pyrF (B5FG54)
- Aliivibrio salmonicida (strain LFI1238) (Vibrio salmonicida (strain LFI1238)): pyrF (B6EIY4)
- Alkalilimnicola ehrlichii (strain ATCC BAA-1101 / DSM 17681 / MLHE-1): pyrF (Q0AA48)
- Anaeromyxobacter dehalogenans (strain 2CP-C): pyrF (Q2IGK0)
- Anaeromyxobacter dehalogenans (strain ATCC BAA-258 / DSM 21875 / 2CP-1): pyrF (B8J9L8)
- Anaeromyxobacter sp. (strain K): pyrF (B4UGH8)
- Anaplasma marginale (strain St. Maries): pyrF (Q5PB36)
- Aquifex aeolicus (strain VF5): pyrF (O67520)
- Arabidopsis thaliana (Mouse-ear cress): PYRE-F (Q42586)
- Archaeoglobus fulgidus (strain ATCC 49558 / DSM 4304 / JCM 9628 / NBRC 100126 / VC-16): pyrF (O29333)
- Aromatoleum aromaticum (strain DSM 19018 / LMG 30748 / EbN1) (Azoarcus sp. (strain EbN1)): pyrF (Q5P5M2)
- Aspergillus awamori (Black koji mold): pyrG (Q5J2D0)
- Aspergillus fumigatus (strain ATCC MYA-4609 / CBS 101355 / FGSC A1100 / Af293) (Neosartorya fumigata): pyrG (O13410)
- Aspergillus kawachii (White koji mold) (Aspergillus awamori var. kawachi): pyrG (Q96WP7)
- Aspergillus nidulans (strain FGSC A4 / ATCC 38163 / CBS 112.46 / NRRL 194 / M139) (Emericella nidulans): pyrG (P10652)
- Aspergillus niger: pyrG (P07817)
- Aspergillus oryzae (strain ATCC 42149 / RIB 40) (Yellow koji mold): pyrG (O13416)
- Aureobasidium pullulans (Black yeast) (Pullularia pullulans): URA3 (Q9P8X9)
- Azoarcus olearius: pyrF (A1KBR9)
- Bacillus anthracis: pyrF (Q81WF5)
- Bacillus anthracis (strain A0248): pyrF (C3P653)
- Bacillus anthracis (strain CDC 684 / NRRL 3495): pyrF (C3L743)
- Bacillus caldolyticus: pyrF (P46535)
- Bacillus cereus (strain 03BB102): pyrF (C1EPP7)
- Bacillus cereus (strain AH187): pyrF (B7HLL7)
- Bacillus cereus (strain AH820): pyrF (B7JJX0)
- Bacillus cereus (strain ATCC 10987 / NRS 248): pyrF (Q732I6)
- Bacillus cereus (strain ATCC 14579 / DSM 31 / CCUG 7414 / JCM 2152 / NBRC 15305 / NCIMB 9373 / NCTC 2599 / NRRL B-3711): pyrF (Q819S6)
- Bacillus cereus (strain B4264): pyrF (B7H6L9)
- Bacillus cereus (strain G9842): pyrF (B7IUP3)
- Bacillus cereus (strain Q1): pyrF (B9IVW0)
- Bacillus cereus (strain ZK / E33L): pyrF (Q636E3)
- Bacillus cytotoxicus (strain DSM 22905 / CIP 110041 / 391-98 / NVH 391-98): pyrF (A7GRK8)
- Bacillus licheniformis (strain ATCC 14580 / DSM 13 / JCM 2505 / CCUG 7422 / NBRC 12200 / NCIMB 9375 / NCTC 10341 / NRRL NRS-1264 / Gibson 46): pyrF (Q65JU4)
- Bacillus mycoides (strain KBAB4) (Bacillus weihenstephanensis): pyrF (A9VTC3)
- Bacillus pumilus (strain SAFR-032): pyrF (A8FD20)
- Bacillus subtilis (strain 168): pyrF (P25971)
- Bacillus thuringiensis subsp. konkukian (strain 97-27): pyrF (Q6HET1)
- Bacteroides fragilis (strain ATCC 25285 / DSM 2151 / CCUG 4856 / JCM 11019 / LMG 10263 / NCTC 9343 / Onslow / VPI 2553 / EN-2): pyrF (Q5LH12)
- Bacteroides fragilis (strain YCH46): pyrF (Q64XW6)
- Bacteroides thetaiotaomicron (strain ATCC 29148 / DSM 2079 / JCM 5827 / CCUG 10774 / NCTC 10582 / VPI-5482 / E50): pyrF (Q8A012)
- Bartonella bacilliformis: pyrF (Q44843)
- Baumannia cicadellinicola subsp. Homalodisca coagulata: pyrF (Q1LTG7)
- Bordetella avium (strain 197N): pyrF (Q2KY06)
- Bordetella bronchiseptica (strain ATCC BAA-588 / NCTC 13252 / RB50) (Alcaligenes bronchisepticus): pyrF (Q7WNS8)
- Bordetella parapertussis (strain 12822 / ATCC BAA-587 / NCTC 13253): pyrF (Q7W138)
- Bordetella pertussis (strain Tohama I / ATCC BAA-589 / NCTC 13251): pyrF (Q7VTM9)
- Bordetella petrii (strain ATCC BAA-461 / DSM 12804 / CCUG 43448 / CIP 107267 / Se-1111R): pyrF (A9I6E7)
- Bos taurus (Bovine): UMPS (P31754)
- Bradyrhizobium diazoefficiens (strain JCM 10833 / BCRC 13528 / IAM 13628 / NBRC 14792 / USDA 110): pyrF (Q9LCT0)
- Bradyrhizobium sp. (strain BTAi1 / ATCC BAA-1182): pyrF (A5E8J8)
- Bradyrhizobium sp. (strain ORS 278): pyrF (A4YJQ1)
- Brucella abortus (strain 2308): pyrF (Q2YQU9)
- Brucella abortus (strain S19): pyrF (B2S9C4)
- Brucella abortus biovar 1 (strain 9-941): pyrF (Q57AD4)
- Brucella canis (strain ATCC 23365 / NCTC 10854 / RM-666): pyrF (A9M9W1)
- Brucella melitensis biotype 1 (strain ATCC 23456 / CCUG 17765 / NCTC 10094 / 16M): pyrF (Q8YE79)
- Brucella melitensis biotype 2 (strain ATCC 23457): pyrF (C0RG13)
- Brucella suis (strain ATCC 23445 / NCTC 10510): pyrF (B0CJX7)
- Brucella suis biovar 1 (strain 1330): pyrF (Q8FXW9)
- Buchnera aphidicola subsp. Acyrthosiphon pisum (strain 5A): pyrF (B8D963)
- Buchnera aphidicola subsp. Acyrthosiphon pisum (strain APS) (Acyrthosiphon pisum symbiotic bacterium): pyrF (P57358)
- Buchnera aphidicola subsp. Acyrthosiphon pisum (strain Tuc7): pyrF (B8D7G7)
- Buchnera aphidicola subsp. Baizongia pistaciae (strain Bp): pyrF (Q89AL6)
- Buchnera aphidicola subsp. Schizaphis graminum (strain Sg): pyrF (Q8K9Q1)
- Caenorhabditis elegans: umps-1 (G5EDZ2)
- Caldanaerobacter subterraneus subsp. tengcongensis (strain DSM 15242 / JCM 11007 / NBRC 100824 / MB4) (Thermoanaerobacter tengcongensis): pyrF (P58883)
- Caldicellulosiruptor bescii (strain ATCC BAA-1888 / DSM 6725 / KCTC 15123 / Z-1320) (Anaerocellum thermophilum): pyrF (B9MS23)
- Caldicellulosiruptor saccharolyticus (strain ATCC 43494 / DSM 8903 / Tp8T 6331): pyrF (A4XKT3)
- Campylobacter concisus (strain 13826): pyrF (A8Z6D0)
- Campylobacter curvus (strain 525.92): pyrF (A7GWZ8)
- Campylobacter fetus subsp. fetus (strain 82-40): pyrF (A0RQJ5)
- Campylobacter hominis (strain ATCC BAA-381 / DSM 21671 / CCUG 45161 / LMG 19568 / NCTC 13146 / CH001A): pyrF (A7HZG2)
- Campylobacter jejuni (strain RM1221): pyrF (Q5HW86)
- Campylobacter jejuni subsp. doylei (strain ATCC BAA-1458 / RM4099 / 269.97): pyrF (A7H4Z6)
- Campylobacter jejuni subsp. jejuni serotype O:2 (strain ATCC 700819 / NCTC 11168): pyrF (Q9PIC1)
- Campylobacter jejuni subsp. jejuni serotype O:23/36 (strain 81-176): pyrF (A1VYA1)
- Campylobacter jejuni subsp. jejuni serotype O:6 (strain 81116 / NCTC 11828): pyrF (A8FKG8)
- Campylobacter lari (strain RM2100 / D67 / ATCC BAA-1060): pyrF (B9KFP1)
- Candida albicans (strain SC5314 / ATCC MYA-2876) (Yeast): URA3 (P13649)
- Candida boidinii (Yeast): URA3 (Q01378)
- Candida dubliniensis (strain CD36 / ATCC MYA-646 / CBS 7987 / NCPF 3949 / NRRL Y-17841) (Yeast): URA3 (Q9C150)
- Candida glabrata (strain ATCC 2001 / BCRC 20586 / JCM 3761 / NBRC 0622 / NRRL Y-65 / CBS 138) (Yeast) (Nakaseomyces glabratus): URA3 (P33283)
- Candida maltosa (Yeast): URA3 (P32430)
- Candida tropicalis (Yeast): URA3 (O42771)
- Carboxydothermus hydrogenoformans (strain ATCC BAA-161 / DSM 6008 / Z-2901): pyrF (Q3AC06)
- Caulobacter sp. (strain K31): pyrF (B0T410)
- Caulobacter vibrioides (strain ATCC 19089 / CIP 103742 / CB 15) (Caulobacter crescentus): pyrF (Q9ABW5)
- Caulobacter vibrioides (strain NA1000 / CB15N) (Caulobacter crescentus): pyrF (B8GXJ5)
- Cellvibrio japonicus (strain Ueda107) (Pseudomonas fluorescens subsp. cellulosa): pyrF (B3PDW7)
- Cereibacter sphaeroides (strain ATCC 17023 / DSM 158 / JCM 6121 / CCUG 31486 / LMG 2827 / NBRC 12203 / NCIMB 8253 / ATH 2.4.1.) (Rhodobacter sphaeroides): pyrF (Q3IY00)
- Christiangramia forsetii (strain DSM 17595 / CGMCC 1.15422 / KT0803) (Gramella forsetii): pyrF (A0LYL6)
- Chromobacterium violaceum (strain ATCC 12472 / DSM 30191 / JCM 1249 / CCUG 213 / NBRC 12614 / NCIMB 9131 / NCTC 9757 / MK): pyrF (Q7NTL2)
- Chromohalobacter israelensis (strain ATCC BAA-138 / DSM 3043 / CIP 106854 / NCIMB 13768 / 1H11) (Chromohalobacter salexigens): pyrF (Q1QVK2)
- Citrifermentans bemidjiense (strain ATCC BAA-1014 / DSM 16622 / JCM 12645 / Bem) (Geobacter bemidjiensis): pyrF (B5EIT8)
- Clostridium acetobutylicum (strain ATCC 824 / DSM 792 / JCM 1419 / IAM 19013 / LMG 5710 / NBRC 13948 / NRRL B-527 / VKM B-1787 / 2291 / W): pyrF (Q97FS5)
- Clostridium botulinum (strain 657 / Type Ba4): pyrF (C3KU84)
- Clostridium botulinum (strain ATCC 19397 / Type A): pyrF (A7FYI9)
- Clostridium botulinum (strain Hall / ATCC 3502 / NCTC 13319 / Type A): pyrF (A5I6W8)
- Clostridium botulinum (strain Kyoto / Type A2): pyrF (C1FLB3)
- Clostridium botulinum (strain Langeland / NCTC 10281 / Type F): pyrF (A7GIH9)
- Clostridium botulinum (strain Loch Maree / Type A3): pyrF (B1L1E4)
- Clostridium botulinum (strain Okra / Type B1): pyrF (B1INE4)
- Clostridium kluyveri (strain ATCC 8527 / DSM 555 / NBRC 12016 / NCIMB 10680 / K1): pyrF (A5N2L5)
- Clostridium novyi (strain NT): pyrF (A0Q2N3)
- Clostridium perfringens (strain 13 / Type A): pyrF (Q8XL62)
- Clostridium perfringens (strain ATCC 13124 / DSM 756 / JCM 1290 / NCIMB 6125 / NCTC 8237 / Type A): pyrF (Q0TRB0)
- Clostridium perfringens (strain SM101 / Type A): pyrF (Q0STN6)
- Clostridium tetani (strain Massachusetts / E88): pyrF (Q891J1)
- Coccidioides immitis (strain RS) (Valley fever fungus): URA3 (Q1E9A1)
- Coccidioides posadasii (strain RMSCC 757 / Silveira) (Valley fever fungus): URA3 (Q4VWW3)
- Colwellia psychrerythraea (strain 34H / ATCC BAA-681) (Vibrio psychroerythus): pyrF (Q482F9)
- Corynebacterium efficiens (strain DSM 44549 / YS-314 / AJ 12310 / JCM 11189 / NBRC 100395): pyrF (Q8FT43)
- Corynebacterium glutamicum (strain ATCC 13032 / DSM 20300 / JCM 1318 / BCRC 11384 / CCUG 27702 / LMG 3730 / NBRC 12168 / NCIMB 10025 / NRRL B-2784 / 534): pyrF (Q8NQ40)
- Corynebacterium glutamicum (strain R): pyrF (A4QEI3)
- Coxiella burnetii (strain CbuG_Q212) (Coxiella burnetii (strain Q212)): pyrF (B6J1D4)
- Coxiella burnetii (strain CbuK_Q154) (Coxiella burnetii (strain Q154)): pyrF (B6J887)
- Coxiella burnetii (strain Dugway 5J108-111): pyrF (A9KCT0)
- Coxiella burnetii (strain RSA 331 / Henzerling II): pyrF (A9NC23)
- Coxiella burnetii (strain RSA 493 / Nine Mile phase I): pyrF (Q83E06)
- Cupriavidus metallidurans (strain ATCC 43123 / DSM 2839 / NBRC 102507 / CH34) (Ralstonia metallidurans): pyrF (Q1LIV4)
- Cupriavidus necator (strain ATCC 17699 / DSM 428 / KCTC 22496 / NCIMB 10442 / H16 / Stanier 337) (Ralstonia eutropha): pyrF (Q0K6Y9)
- Cupriavidus taiwanensis (strain DSM 17343 / BCRC 17206 / CCUG 44338 / CIP 107171 / LMG 19424 / R1) (Ralstonia taiwanensis (strain LMG 19424)): pyrF (B3R6U7)
- Cutibacterium acnes (strain DSM 16379 / KPA171202) (Propionibacterium acnes): pyrF (Q6A911)
- Debaryomyces hansenii (strain ATCC 36239 / CBS 767 / BCRC 21394 / JCM 1990 / NBRC 0083 / IGC 2968) (Yeast) (Torulaspora hansenii): URA3 (Q6BY69)
- Dechloromonas aromatica (strain RCB): pyrF (Q47AF2)
- Dehalococcoides mccartyi (strain ATCC BAA-2100 / JCM 16839 / KCTC 5957 / BAV1): pyrF (A5FP84)
- Dehalococcoides mccartyi (strain ATCC BAA-2266 / KCTC 15142 / 195) (Dehalococcoides ethenogenes (strain 195)): pyrF (Q3ZAI1)
- Dehalococcoides mccartyi (strain CBDB1): pyrF (Q3ZWB0)
- Deinococcus radiodurans (strain ATCC 13939 / DSM 20539 / JCM 16871 / CCUG 27074 / LMG 4051 / NBRC 15346 / NCIMB 9279 / VKM B-1422 / R1): pyrF (Q9RSC5)
- Delftia acidovorans (strain DSM 14801 / SPH-1): pyrF (A9BS60)
- Desulfosudis oleivorans (strain DSM 6200 / JCM 39069 / Hxd3) (Desulfococcus oleovorans): pyrF (A8ZWP0)
- Dichelobacter nodosus (strain VCS1703A): pyrF (A5EVH6)
- Dictyoglomus thermophilum (strain ATCC 35947 / DSM 3960 / H-6-12): pyrF (B5YFH2)
- Dictyoglomus turgidum (strain DSM 6724 / Z-1310): pyrF (B8E2K1)
- Dictyostelium discoideum (Social amoeba): pyr56 (P09556)
- Diutina rugosa (Yeast) (Candida rugosa): URA3 (Q9HFN9)
- Drosophila melanogaster (Fruit fly): r-l (Q01637)
- Ehrlichia canis (strain Jake): pyrF (Q3YSH4)
- Ehrlichia chaffeensis (strain ATCC CRL-10679 / Arkansas): pyrF (Q2GG43)
- Enterobacter sp. (strain 638): pyrF (A4WAY2)
- Enterococcus faecalis (strain ATCC 700802 / V583): pyrF (Q834E3)
- Eremothecium gossypii (strain ATCC 10895 / CBS 109.51 / FGSC 9923 / NRRL Y-1056) (Yeast) (Ashbya gossypii): URA3 (Q757S1)
- Erythrobacter litoralis (strain HTCC2594): pyrF (Q2N9N4)
- Escherichia coli (strain 55989 / EAEC): pyrF (B7L4B7)
- Escherichia coli (strain ATCC 8739 / DSM 1576 / NBRC 3972 / NCIMB 8545 / WDCM 00012 / Crooks): pyrF (B1ITH3)
- Escherichia coli (strain K12 / DH10B): pyrF (B1XBN2)
- Escherichia coli (strain K12 / MC4100 / BW2952): pyrF (C4ZTX6)
- Escherichia coli (strain K12): pyrF (P08244)
- Escherichia coli (strain SE11): pyrF (B6I9Z7)
- Escherichia coli (strain SMS-3-5 / SECEC): pyrF (B1LH07)
- Escherichia coli (strain UTI89 / UPEC): pyrF (Q1RC84)
- Escherichia coli O127:H6 (strain E2348/69 / EPEC): pyrF (B7UR89)
- Escherichia coli O139:H28 (strain E24377A / ETEC): pyrF (A7ZLA2)
- Escherichia coli O157:H7: pyrF (P58640)
- Escherichia coli O17:K52:H18 (strain UMN026 / ExPEC): pyrF (B7N497)
- Escherichia coli O45:K1 (strain S88 / ExPEC): pyrF (B7MLV7)
- Escherichia coli O6:H1 (strain CFT073 / ATCC 700928 / UPEC): pyrF (Q8FHU2)
- Escherichia coli O6:K15:H31 (strain 536 / UPEC): pyrF (Q0TI84)
- Escherichia coli O7:K1 (strain IAI39 / ExPEC): pyrF (B7NVQ5)
- Escherichia coli O8 (strain IAI1): pyrF (B7LY40)
- Escherichia coli O81 (strain ED1a): pyrF (B7MUC3)
- Escherichia coli O9:H4 (strain HS): pyrF (A7ZZM0)
- Escherichia fergusonii (strain ATCC 35469 / DSM 13698 / CCUG 18766 / IAM 14443 / JCM 21226 / LMG 7866 / NBRC 102419 / NCTC 12128 / CDC 0568-73): pyrF (B7LRZ7)
- Finegoldia magna (strain ATCC 29328 / DSM 20472 / WAL 2508) (Peptostreptococcus magnus): pyrF (B0S1A1)
- Flavobacterium johnsoniae (strain ATCC 17061 / DSM 2064 / JCM 8514 / BCRC 14874 / CCUG 350202 / NBRC 14942 / NCIMB 11054 / UW101) (Cytophaga johnsonae): pyrF (A5FHG4)
- Frankia casuarinae (strain DSM 45818 / CECT 9043 / HFP020203 / CcI3): pyrF (Q2J838)
- Fulvia fulva (Tomato leaf mold) (Passalora fulva): PYR1 (Q9HFV8)
- Fusobacterium nucleatum subsp. nucleatum (strain ATCC 25586 / DSM 15643 / BCRC 10681 / CIP 101130 / JCM 8532 / KCTC 2640 / LMG 13131 / VPI 4355): pyrF (Q8RG83)
- Geobacillus kaustophilus (strain HTA426): pyrF (Q5L0U0)
- Geobacillus sp. (strain WCH70): pyrF (C5D8Q3)
- Geobacillus thermodenitrificans (strain NG80-2): pyrF (A4IM36)
- Geobacter metallireducens (strain ATCC 53774 / DSM 7210 / GS-15): pyrF (Q39VY5)
- Geobacter sp. (strain M21): pyrF (C6E497)
- Geobacter sulfurreducens (strain ATCC 51573 / DSM 12127 / PCA): pyrF (Q74D58)
- Geotalea daltonii (strain DSM 22248 / JCM 15807 / FRC-32) (Geobacter daltonii): pyrF (B9LZK2)
- Geotalea uraniireducens (strain Rf4) (Geobacter uraniireducens): pyrF (A5G5A2)
- Gillisella ampelina (strain ATCC BAA-846 / DSM 112012 / S4) (Agrobacterium vitis): pyrF (B9JZC0)
- Glaesserella parasuis serovar 5 (strain SH0165) (Haemophilus parasuis): pyrF (B8F472)
- Gloeobacter violaceus (strain ATCC 29082 / PCC 7421): pyrF (Q7NK22)
- Gloeothece citriformis (strain PCC 7424) (Cyanothece sp. (strain PCC 7424)): pyrF (B7KL53)
- Gluconobacter oxydans (strain 621H) (Gluconobacter suboxydans): pyrF (Q5FNS8)
- Haemophilus ducreyi (strain 35000HP / ATCC 700724): pyrF (Q7VLR5)
- Haemophilus influenzae (strain 86-028NP): pyrF (Q4QJV1)
- Haemophilus influenzae (strain ATCC 51907 / DSM 11121 / KW20 / Rd): pyrF (P43812)
- Haemophilus influenzae (strain PittEE): pyrF (A5UBN7)
- Hahella chejuensis (strain KCTC 2396): pyrF (Q2SCG0)
- Halalkalibacterium halodurans (strain ATCC BAA-125 / DSM 18197 / FERM 7344 / JCM 9153 / C-125) (Bacillus halodurans): pyrF (Q9K9W2)
- Haloarcula marismortui (strain ATCC 43049 / DSM 3752 / JCM 8966 / VKM B-1809) (Halobacterium marismortui): pyrF (Q5V216)
- Halobacterium salinarum (strain ATCC 29341 / DSM 671 / R1): pyrF (B0R642)
- Halobacterium salinarum (strain ATCC 700922 / JCM 11081 / NRC-1) (Halobacterium halobium): pyrF (Q9P9M3)
- Halorhodospira halophila (strain DSM 244 / SL1) (Ectothiorhodospira halophila (strain DSM 244 / SL1)): pyrF (A1WUI3)
- Halorubrum lacusprofundi (strain ATCC 49239 / DSM 5036 / JCM 8891 / ACAM 34): pyrF (B9LP84)
- Hapsidospora chrysogena (Acremonium chrysogenum): PYR4 (P14017)
- Helicobacter pylori (strain ATCC 700392 / 26695) (Campylobacter pylori): pyrF (P56155)
- Helicobacter pylori (strain J99 / ATCC 700824) (Campylobacter pylori J99): pyrF (Q9ZN53)
- Helicobacter pylori (strain P12): pyrF (B6JPA4)
- Helicobacter pylori (strain Shi470): pyrF (B2UW09)
- Heliobacterium modesticaldum (strain ATCC 51547 / Ice1): pyrF (B0TDZ7)
- Herminiimonas arsenicoxydans: pyrF (A4G2V0)
- Herpetosiphon aurantiacus (strain ATCC 23779 / DSM 785 / 114-95): pyrF (A9B3C5)
- Homo sapiens (Human): UMPS (P11172)
- Hydrogenovibrio crunogenus (strain DSM 25203 / XCL-2) (Thiomicrospira crunogena): pyrF (Q31GC7)
- Idiomarina loihiensis (strain ATCC BAA-735 / DSM 15497 / L2-TR): pyrF (Q5QZ42)
- Jannaschia sp. (strain CCS1): pyrF (Q28K56)
- Janthinobacterium sp. (strain Marseille) (Minibacterium massiliensis): pyrF (A6SVJ9)
- Klebsiella variicola (strain 342) (Klebsiella pneumoniae): pyrF (B5XS09)
- Kluyveromyces lactis (strain ATCC 8585 / CBS 2359 / DSM 70799 / NBRC 1267 / NRRL Y-1140 / WM37) (Yeast) (Candida sphaerica): URA3 (P07922)
- Kluyveromyces marxianus (Yeast) (Candida kefyr): URA3 (P41769)
- Kodamaea ohmeri (Yeast) (Yamadazyma ohmeri): URA3 (P48844)
- Komagataella pastoris (Yeast) (Pichia pastoris): URA3 (Q9C1J2)
- Lactiplantibacillus plantarum (strain ATCC BAA-793 / NCIMB 8826 / WCFS1) (Lactobacillus plantarum): pyrF (P77888)
- Lactobacillus acidophilus (strain ATCC 700396 / NCK56 / N2 / NCFM): pyrF (Q5FJB3)
- Lactobacillus delbrueckii subsp. bulgaricus (strain ATCC 11842 / DSM 20081 / BCRC 10696 / JCM 1002 / NBRC 13953 / NCIMB 11778 / NCTC 12712 / WDCM 00102 / Lb 14): pyrF (Q1G991)
- Lactobacillus delbrueckii subsp. bulgaricus (strain ATCC BAA-365 / Lb-18): pyrF (Q049E0)
- Lactobacillus gasseri (strain ATCC 33323 / DSM 20243 / BCRC 14619 / CIP 102991 / JCM 1131 / KCTC 3163 / NCIMB 11718 / NCTC 13722 / AM63): pyrF (Q043A6)
- Lactobacillus johnsonii (strain CNCM I-12250 / La1 / NCC 533): pyrF (Q74J28)
- Lactococcus lactis subsp. cremoris (strain MG1363): pyrF (P50924)
- Lactococcus lactis subsp. cremoris (strain SK11): pyrF (Q02YJ4)
- Lactococcus lactis subsp. lactis (strain IL1403) (Streptococcus lactis): pyrF (Q9CFW9)
- Laribacter hongkongensis (strain HLHK9): pyrF (C1D549)
- Latilactobacillus sakei subsp. sakei (strain 23K) (Lactobacillus sakei subsp. sakei): pyrF (Q38X21)
- Lawsonia intracellularis (strain PHE/MN1-00): pyrF (Q1MRK9)
- Legionella pneumophila (strain Corby): pyrF (A5IBR7)
- Legionella pneumophila (strain Lens): pyrF (Q5WWS3)
- Legionella pneumophila (strain Paris): pyrF (Q5X5E0)
- Legionella pneumophila subsp. pneumophila (strain Philadelphia 1 / ATCC 33152 / DSM 7513): pyrF (Q5ZVL5)
- Leptospira borgpetersenii serovar Hardjo-bovis (strain JB197): pyrF (Q04NB4)
- Leptospira borgpetersenii serovar Hardjo-bovis (strain L550): pyrF (Q04WJ4)
- Leptospira interrogans serogroup Icterohaemorrhagiae serovar Lai (strain 56601): pyrF (Q8EXA4)
- Leptothrix cholodnii (strain ATCC 51168 / LMG 8142 / SP-6) (Leptothrix discophora (strain SP-6)): pyrF (B1XXP1)
- Ligilactobacillus salivarius (strain UCC118) (Lactobacillus salivarius): pyrF (Q1WTX2)
- Listeria innocua serovar 6a (strain ATCC BAA-680 / CLIP 11262): pyrF (Q92AH6)
- Listeria monocytogenes serotype 4a (strain HCC23): pyrF (B8DDS0)
- Listeria monocytogenes serotype 4b (strain CLIP80459): pyrF (C1KWD1)
- Listeria monocytogenes serotype 4b (strain F2365): pyrF (Q71YI4)
- Listeria monocytogenes serovar 1/2a (strain ATCC BAA-679 / EGD-e): pyrF (P58641)
- Listeria welshimeri serovar 6b (strain ATCC 35897 / DSM 20650 / CCUG 15529 / CIP 8149 / NCTC 11857 / SLCC 5334 / V8): pyrF (A0AJT7)
- Lodderomyces parapsilosis (Yeast) (Candida parapsilosis): URA3 (Q12595)
- Lysinibacillus sphaericus (strain C3-41): pyrF (B1HQC3)
- Magnusiomyces magnusii (Yeast) (Dipodascus magnusii): URA3 (Q12604)
- Malacoplasma penetrans (strain HF-2) (Mycoplasma penetrans): pyrF (Q8EUY3)
- Mannheimia succiniciproducens (strain KCTC 0769BP / MBEL55E): pyrF (Q65SI1)
- Maridesulfovibrio salexigens (strain ATCC 14822 / DSM 2638 / NCIMB 8403 / VKM B-1763) (Desulfovibrio salexigens): pyrF (C6BZZ8)
- Marinobacter nauticus (strain ATCC 700491 / DSM 11845 / VT8) (Marinobacter aquaeolei): pyrF (A1TZF4)
- Marinomonas sp. (strain MWYL1): pyrF (A6W097)
- Maudiozyma exigua (Yeast) (Kazachstania exigua): URA4 (Q9Y726)
- Mesorhizobium japonicum (strain LMG 29417 / CECT 9101 / MAFF 303099) (Mesorhizobium loti (strain MAFF 303099)): pyrF (Q98DD5)
- Methanocaldococcus jannaschii (strain ATCC 43067 / DSM 2661 / JAL-1 / JCM 10045 / NBRC 100440) (Methanococcus jannaschii): pyrF (Q57700)
- Methanococcoides burtonii (strain DSM 6242 / NBRC 107633 / OCM 468 / ACE-M): pyrF (Q12X87)
- Methanococcus maripaludis (strain C6 / ATCC BAA-1332): pyrF (A9A6C3)
- Methanococcus maripaludis (strain DSM 14266 / JCM 13030 / NBRC 101832 / S2 / LL): pyrF (Q6LZM2)
- Methanosarcina acetivorans (strain ATCC 35395 / DSM 2834 / JCM 12185 / C2A): pyrF (Q8TS37)
- Methanosarcina barkeri (strain Fusaro / DSM 804): pyrF (Q46GE2)
- Methanosarcina mazei (strain ATCC BAA-159 / DSM 3647 / Goe1 / Go1 / JCM 11833 / OCM 88) (Methanosarcina frisia): pyrF (Q8PV88)
- Methanosarcina thermophila: pyrF (Q977X5)
- Methanosphaera stadtmanae (strain ATCC 43021 / DSM 3091 / JCM 11832 / MCB-3): pyrF (Q2NHA5)
- Methanothermobacter thermautotrophicus (strain ATCC 29096 / DSM 1053 / JCM 10044 / NBRC 100330 / Delta H) (Methanobacterium thermoautotrophicum): pyrF (O26232)
- Methylacidiphilum infernorum (isolate V4) (Methylokorus infernorum (strain V4)): pyrF (B3DVI6)
- Methylibium petroleiphilum (strain ATCC BAA-1232 / LMG 22953 / PM1): pyrF (A2SLY9)
